NOP9 (SGD:S000003547)
GO-CAM causal activity model. Organism: Saccharomyces cerevisiae S288C.

Annotated activities:
- NOP9 has RNA binding [direct assay: PMID 17956976]
- NOP9 has mRNA binding [high throughput direct assay: PMID 23222640]
- NOP9 acts in ribosomal small subunit export from nucleus [mutant phenotype: PMID 17956976]
- NOP9 acts in endonucleolytic cleavage to generate mature 5'-end of SSU-rRNA from (SSU-rRNA, 5.8S rRNA, LSU-rRNA) [mutant phenotype: PMID 17956976]
- NOP9 acts in endonucleolytic cleavage in 5'-ETS of tricistronic rRNA transcript (SSU-rRNA, 5.8S rRNA, LSU-rRNA) [mutant phenotype: PMID 17956976]
- NOP9 acts in endonucleolytic cleavage in ITS1 to separate SSU-rRNA from 5.8S rRNA and LSU-rRNA from tricistronic rRNA transcript (SSU-rRNA, 5.8S rRNA, LSU-rRNA) [mutant phenotype: PMID 17956976]
Other statements:
- NOP9 (located in nucleolus) [direct assay: PMID 17956976]
- NOP9 (located in nucleus) [high throughput direct assay: PMID 14690591]
- NOP9 (part of 90S preribosome) [direct assay: PMID 17956976]
- NOP9 (part of preribosome, small subunit precursor) [direct assay: PMID 17956976]